Organism: Pseudomonas aeruginosa PAO1
Location: Cytoplasmic
General function: rRNA processing
Specific function: catalytic activity, RNA methyltransferase activity, iron-sulfur cluster binding

Gene Ontology
Component: cytoplasm
Function: catalytic activity; RNA methyltransferase activity; iron-sulfur cluster binding
Process: rRNA processing

Protein: hypothetical protein (PA1839)